enabled by CDC25 Scer
GO-CAM causal activity model. Organism: Saccharomyces cerevisiae S288C.

Activities:
1. guanyl-nucleotide exchange factor activity, enabled by CDC25 [direct assay: PMID 1569942]
   input: RAS2 [PMID 1569942]

Gene products: CDC25, RAS2